Pathway: lipoprotein biosynthesis (signal peptide cleavage)
Organism: Brucella canis (strain ATCC 23365 / NCTC 10854 / RM-666)

Class: Protein modification

Member: Lipoprotein signal peptidase, gene lspA (BCAN_A0154), UniProt A9M794, EC 3.4.23.36
  Release of signal peptides from bacterial membrane prolipoproteins. Hydrolyzes -Xaa-Yaa-Zaa-|-(S,diacylglyceryl)Cys-, in which Xaa is hydrophobic (preferably Leu), and Yaa (Ala or Ser) and Zaa (Gly or Ala) have small, neutral side chains.
  Location: Cell inner membrane; Multi-pass membrane protein
  Function: This protein specifically catalyzes the removal of signal peptides from prolipoproteins.
  Evidence for the pathway: by sequence model
